NAD(+) biosynthesis in Campylobacter jejuni (strain RM1221)

Class: Cofactor biosynthesis

Sub-pathway: deamido-NAD(+) from nicotinate D-ribonucleotide
Step 1 of 1: Probable nicotinate-nucleotide adenylyltransferase, gene nadD (CJE1591), UniProt Q5HT13, EC 2.7.7.18
  nicotinate beta-D-ribonucleotide + ATP + H(+) = deamido-NAD(+) + diphosphate [RHEA:22860]
  Function: Catalyzes the reversible adenylation of nicotinate mononucleotide (NaMN) to nicotinic acid adenine dinucleotide (NaAD).
  Evidence for the pathway: by sequence model

Sub-pathway: NAD(+) from deamido-NAD(+) (ammonia route)
Step 1 of 1: NH(3)-dependent NAD(+) synthetase, gene nadE (CJE0901), UniProt Q5HUY2, EC 6.3.1.5
  deamido-NAD(+) + NH4(+) + ATP = AMP + diphosphate + NAD(+) + H(+) [RHEA:21188]
  Evidence for the pathway: by sequence model
